cycloartenol biosynthesis (MetaCyc pathway; reactions matched in BKMS-react)

1. (3S)-2,3-epoxy-2,3-dihydrosqualene = cycloartenol
   enzyme: cycloartenol synthase (EC 5.4.99.8) [Arabidopsis thaliana CAS1]
   note: natural substrates
   ids: KEGG R03200; MetaCyc CYCLOARTENOL-SYNTHASE-RXN; BRENDA BR255
Gene names in square brackets are Swiss-Prot proteins with that EC number.